Kinetic measurements of one enzymatic reaction
Gallus gallus: carnosine synthase (EC 6.3.2.11), CARNS1 (D3KCC4). Source: Molecular identification of carnosine synthase as ATP-grasp domain-containing protein 1 (ATPGD1) (PMID 20097752).
  forward direction; tissue breast muscle; 37 °C; kcat/Km(L-Ornithine) 2.6 M^-1 s^-1, concentration(beta-Alanine) 1e-06 M, concentration(ATP) 0.003 M, Vmax 4.233e-08 mol s^-1 g^-1, Km(L-Ornithine) 0.00162 M
Homo sapiens: carnosine synthase (EC 6.3.2.11), CARNS1 (A5YM72). Source: Molecular identification of carnosine synthase as ATP-grasp domain-containing protein 1 (ATPGD1) (PMID 20097752).
  forward direction; tissue brain; recombinant; 37 °C; Km(L-Ornithine) 0.00766 M, Vmax 4.667e-09 mol s^-1 g^-1, concentration(ATP) 0.003 M, concentration(beta-Alanine) 1e-06 M, kcat/Km(L-Ornithine) 0.1 M^-1 s^-1
Mus musculus: carnosine synthase (EC 6.3.2.11), Carns1 (Q6ZPS2). Source: Molecular identification of carnosine synthase as ATP-grasp domain-containing protein 1 (ATPGD1) (PMID 20097752).
  forward direction; tissue muscle; recombinant; 37 °C; concentration(beta-Alanine) 1e-06 M, Km(L-Ornithine) 0.00052 M, Vmax 3.2e-08 mol s^-1 g^-1, kcat/Km(L-Ornithine) 6.6 M^-1 s^-1, concentration(ATP) 0.003 M

Reaction: ATP + L-Ornithine + beta-Alanine <-> ADP + Phosphate + beta-Alanyl-L-ornithine (SABIO-RK)